radolmidine
organism not stated, Comparative Toxicogenomics Database, MeSH C400294

Interactions in context:
- radolmidine binds to and results in increased activity of ADRA2A protein (PMID 15220790)
